spermine oxidase
EC 1.5.3.16
Class: Oxidoreductases > Acting on the CH-NH group of donors > With oxygen as acceptor
Systematic name: spermidine:oxygen oxidoreductase (spermidine-forming)
Also called: PAOh1/SMO; PAOh1 (ambiguous); AtPAO1; AtPAO4; SMO; mSMO; SMO(PAOh1); SMO/PAOh1; SMO5; mSMOmu

Reaction:
* spermine + O2 + H2O = spermidine + 3-aminopropanal + H2O2

Reactions in KEGG:
* Spermine + Oxygen + H2O <=> Spermidine + 3-Aminopropanal + Hydrogen peroxide (R09076)

Substrates:
* spermine; O2; H2O

Products:
* spermidine; 3-aminopropanal; H2O2

Pathways:
* Arginine and proline metabolism (map00330)
* beta-Alanine metabolism (map00410)
* Metabolic pathways (map01100)

Comment:
* The enzyme from Arabidopsis thaliana (AtPAO1) oxidizes norspermine to norspermidine with high efficiency [3]. The mammalian enzyme, encoded by the SMOX gene, is a cytosolic enzyme that catalyses the oxidation of spermine at the exo (three-carbon) side of the tertiary amine. No activity with spermidine. Weak activity with N1-acetylspermine. A flavoprotein (FAD). Differs in specificity from EC 1.5.3.13 (N1-acetylpolyamine oxidase), EC 1.5.3.14 (polyamine oxidase (propane-1,3-diamine-forming)), EC 1.5.3.15 (N8-acetylspermidine oxidase (propane-1,3-diamine-forming) and EC 1.5.3.17 (non-specific polyamine oxidase).

Orthologs:
* polyamine oxidase (MPAO, PAO1, K13366): Arabidopsis PAO1
* spermine oxidase (SMOX, PAO5, K12259): human SMOX; Arabidopsis PAO5

History:
* EC 1.5.3.16 created 2009

References:
* Murray-Stewart T et al. Nuclear localization of human spermine oxidase isoforms - possible implications in drug response and disease etiology. FEBS J 275:2795-806 (2008) PMID:18422650
* Cervelli M et al. Heterologous expression and characterization of mouse spermine oxidase. J Biol Chem 278:5271-6 (2003) PMID:12458219
* Tavladoraki P et al. Heterologous expression and biochemical characterization of a polyamine oxidase from Arabidopsis involved in polyamine back conversion. Plant Physiol 141:1519-32 (2006) PMID:16778015
* Wang Y et al. Properties of purified recombinant human polyamine oxidase, PAOh1/SMO. Biochem Biophys Res Commun 304:605-11 (2003) PMID:12727196
